# REG2

Organism: Saccharomyces cerevisiae S288C
Source: Gene Ontology annotations (SGD)

Targets (1):
- GLC7 (S000000935), type 1 serine/threonine-protein phosphatase catalytic subunit GLC7: target of protein phosphatase regulator activity, direct assay, PMID 8649403

Regulator gene: S000000254, protein phosphatase regulator REG2
